# RELA (RELA proto-oncogene, NF-kB subunit) (part 5 of 7)

Organism: Homo sapiens
Source: CollecTRI2
Regulator class: DNA-binding transcription factor
Content: signed links from curated resources and from text mining of abstracts (ExTRI2); counts in brackets are statements of an increase or a decrease

Activated targets, continued:
- PSMD5: ExTRI2; PMID 22921402
- KRT17: ExTRI2 (4 up, 1 down); PMID 10979895, 16357169, 9495317, 15608502
- PLA2G4C: NTNU Curated; PMID 22082005
- SMPD1: ExTRI2; PMID 17944019
- NR3C2: ExTRI2 (2 up, 1 down); PMID 30769772, 36337050, 11097174
- INHBA: ExTRI2 (2 up, 0 down); PMID 25432175, 19369349, 33374641
- MADCAM1: ExTRI2, TRRUST (10 up, 0 down); PMID 15483224, 7724598, 12003644, 19940029, 11546645, 21368655
- LGALS3BP: ExTRI2 (3 up, 0 down); PMID 19017490, 22447108, 33257747
- HAMP: ExTRI2 (10 up, 2 down); PMID 16494782, 19652026, 21685415, 37625604, 23028567, 27667162, 33835366, 27999284 and 7 more
- EREG: ExTRI2 (3 up, 1 down); PMID 36202915, 27808402, 25450861, 12221085, 37227084
- TNIP1: ExTRI2 (5 up, 1 down); PMID 30319618, 22001530, 30761389, 23448136, 23228856, 25302363, 19464428, 29776374 and 2 more
- KLRC1: ExTRI2 (2 up, 0 down); PMID 28452850
- PDLIM1 (PDZ and LIM domain 1): ExTRI2; PMID 33658823
- RAC1: ExTRI2 (6 up, 0 down); PMID 27109029, 34906547, 35965500, 26476350, 30347077
- IL33: ExTRI2 (37 up, 0 down); PMID 29540860, 27060290, 29095435, 37333018, 27703303, 37403020, 30682073, 20405148 and 29 more
- CDKN1C: ExTRI2; PMID 36283853
- PLIN2: ExTRI2 (5 up, 0 down); PMID 23072373, 18854426, 26492950, 18037904
- AADAC: ExTRI2; PMID 30825385
- IL1RN: ExTRI2, TRRUST, CytReg (7 up, 0 down); PMID 20032313, 16553947, 9185517, 25000533, 11342635, 33875594
- DUOXA2: ExTRI2; PMID 31548328
- TMEM9B: ExTRI2; PMID 21740549
- BAG3: ExTRI2 (3 up, 0 down); PMID 7207509, 29484407, 25766331
- S100A6: ExTRI2, TRRUST, TFactS, GEREDB, NTNU Curated, DoRothEA_A (11 up, 2 down); PMID 12859951, 18753141, 37670392, 18714402, 20111699, 22047608
- MAST3: ExTRI2; PMID 34854396
- JAG1: ExTRI2, TFactS, GEREDB (19 up, 0 down); PMID 10329626, 19393188, 23934482, 34162749, 35589941, 19816565, 18337563, 34187905 and 6 more
- CAMP: ExTRI2; PMID 19439978
- STAT5A: ExTRI2 (3 up, 0 down); PMID 12208876, 19090486, 10050877, 10959420, 24756903
- KAT2B: ExTRI2; PMID 31427736
- COQ7: ExTRI2; PMID 19390650
- ODAM (odontogenic, ameloblast associated): ExTRI2; PMID 34787682
- CBR3: ExTRI2; PMID 22425771
- LIPG: ExTRI2 (10 up, 1 down); PMID 27430252, 20688330, 25250890, 25577996, 17644777, 12609972, 16177180
- IL3: ExTRI2 (3 up, 0 down); PMID 21831442, 12743571, 26004152
- PELI1: ExTRI2 (2 up, 0 down); PMID 20167875, 29860626, 36646143
- PDK1: ExTRI2, NTNU Curated (2 up, 1 down); PMID 23867003, 31461649, 33648290, 19779850, 36963369
- PPIA: ExTRI2; PMID 36075565
- NLRP12: ExTRI2; PMID 34956178
- NEU1: ExTRI2; PMID 32686743
- DCSTAMP: ExTRI2 (3 up, 0 down); PMID 20515776, 17402846, 33182361
- GLI1: ExTRI2 (3 up, 0 down); PMID 35051534, 25252859, 35805202
- FUT2: ExTRI2 (2 up, 0 down); PMID 21365246, 37007789
- QKI: ExTRI2 (3 up, 0 down); PMID 30760518
- RHOG: ExTRI2 (2 up, 0 down); PMID 31148579
- CACNA1H: ExTRI2; PMID 25573237
- IL6ST: ExTRI2; PMID 15870116, 30586414, 22836752, 20511707
- PTPN11: ExTRI2 (4 up, 0 down); PMID 28460481, 28729690, 36766855
- MYD88: ExTRI2 (7 up, 3 down); PMID 29375693, 20702415, 35652821, 31692058, 32179652, 19723087, 37917301, 29891112 and 5 more
- RCN1: ExTRI2; PMID 28319095
- TNFRSF4: ExTRI2 (5 up, 0 down); PMID 20181891, 17641042, 10861060, 23374270, 24634496, 23791017
- IL17RA: ExTRI2; PMID 21659501
- ESM1: ExTRI2; PMID 24340011
- LAMTOR5: ExTRI2 (2 up, 0 down); PMID 22293503
- LIMD1: ExTRI2; PMID 29464072
- NOLC1: ExTRI2, TRRUST, DoRothEA_A (4 up, 0 down); PMID 21266110, 33490086
- ASAP3: ExTRI2; PMID 28502111
- SLC43A2: ExTRI2; PMID 37268653
- MLC1: ExTRI2; PMID 31148579
- LZTS2: ExTRI2 (4 up, 1 down); PMID 18242184, 17950943, 20890637
- ISYNA1: ExTRI2 (73 up, 6 down); PMID 17201169, 24223729, 17261270, 30268890, 22653339, 18164123, 12793014, 30353135 and 85 more
- ACTN1: ExTRI2; PMID 33039053, 25844669
- CAPN2: ExTRI2; PMID 25904072
- FGF23: ExTRI2 (5 up, 0 down); PMID 25458698, 25739891, 26773502, 30504710
- ITGA2: ExTRI2 (5 up, 0 down); PMID 27009236, 9456329
- WNK2: ExTRI2; PMID 35272484
- GSTA1: ExTRI2; PMID 15090468
- DGAT2: ExTRI2; PMID 36096355
- CASR: ExTRI2 (2 up, 0 down); PMID 33259138, 24176760, 27563892
- TMEM52B: ExTRI2; PMID 30987656
- FCRL5: ExTRI2 (2 up, 0 down); PMID 27065451
- INPPL1: ExTRI2 (3 up, 0 down); PMID 24924631
- TNFAIP3: ExTRI2, TRRUST, DoRothEA_A (68 up, 34 down); PMID 11880364, 19343319, 10807933, 28574503, 28842689, 29796309, 15334063, 12813034 and 114 more
- NTF3: ExTRI2; PMID 23185507
- PGM3: ExTRI2; PMID 35883652
- TRPC5: ExTRI2; PMID 31938299
- TLR4: ExTRI2 (59 up, 6 down); PMID 23041150, 18187173, 22156348, 35216377, 19433076, 27748869, 34582847, 11972630 and 75 more
- MIR802: ExTRI2 (2 up, 0 down); PMID 24867318, 30074824
- WNT10B: ExTRI2 (3 up, 0 down); PMID 22451941, 19619491, 17213286, 27144394, 17334647
- HYAL1: ExTRI2, TRRUST; PMID 18718911
- ADORA1 (adenosine A1 receptor): ExTRI2, TRRUST (7 up, 0 down); PMID 9547356, 17869311, 17350174, 15272017
- PHLPP1: ExTRI2 (2 up, 0 down); PMID 29940243
- SERPINE1: ExTRI2, TRRUST, NTNU Curated, DoRothEA_A (4 up, 2 down); PMID 11757833, 12675842, 15631825, 10839991, 28759171, 36183130, 36358633, 21176770 and 2 more
- FGF4 (fibroblast growth factor 4): ExTRI2; PMID 31658764
- TRADD: ExTRI2 (2 up, 1 down); PMID 25123132, 11551959, 33194960
- IL1R1: ExTRI2 (5 up, 0 down); PMID 21787753, 27526865, 19243600, 35262949, 20651334, 31864925, 21734245
- BMP2: ExTRI2, TRRUST, GEREDB (50 up, 0 down); PMID 16835229, 19140318, 17884819, 12759356, 23928875, 15851600, 18942118, 26308798 and 24 more
- DNAJA1: ExTRI2; PMID 37977037
- AKR7A2: ExTRI2; PMID 30817976
- KLK3: ExTRI2, TRRUST, TFactS, DoRothEA_A (8 up, 4 down); PMID 15517885, 11909978, 22103356, 14715080, 16740653, 22403723, 16139439, 19628766
- LAMA5: ExTRI2; PMID 31064120
- E2F2: ExTRI2; PMID 37313303
- PER2: ExTRI2; PMID 34481895
- PDE4B: ExTRI2; PMID 25831493
- XPO1: ExTRI2; PMID 37497004
- PDGFB: ExTRI2 (11 up, 0 down); PMID 22004089, 32078184, 11940383, 37756381, 15175554, 15735680, 11758217, 29627723 and 1 more
- MPO: ExTRI2 (3 up, 1 down); PMID 33658823, 29361881, 12064806, 24276753, 31444274
- MIR31HG: ExTRI2 (3 up, 0 down); PMID 30180891, 27334046, 31639408
- PGLYRP2: ExTRI2; PMID 16714290
- SLC7A2 (solute carrier family 7 member 2): ExTRI2; PMID 17340133, 29658079
- PSMD14: ExTRI2; PMID 37935198
- EGOT: ExTRI2; PMID 33789981
- FOXK2: ExTRI2; PMID 31281520
- FN1: ExTRI2, TRRUST, TFactS, GEREDB, DoRothEA_A (15 up, 2 down); PMID 10649441, 10867646, 22223884, 12372417, 32799885, 36672142, 28759171, 24561527 and 5 more
- ASCL1: ExTRI2; PMID 32376950
- ACSS3: ExTRI2; PMID 37920878
- CLDN1: ExTRI2 (5 up, 4 down); PMID 29524521, 28292027, 29635128, 25562426, 37526282, 25959385, 37761113, 27487982 and 2 more
- PTH: ExTRI2 (3 up, 0 down); PMID 33912936
- IL2RA: ExTRI2, TRRUST, TFactS, NTNU Curated, DoRothEA_A (47 up, 2 down); PMID 11781710, 9135552, 23144749, 7636248, 8430069, 19064727, 8475098, 7905283 and 44 more
- NR4A2: ExTRI2, HTRI, TFactS, NTNU Curated (10 up, 0 down); PMID 20018891, 11884470, 22188298, 22674155, 19923853, 27036119, 16339277
- SIRT6: ExTRI2; PMID 32926492
- CCL21: ExTRI2 (2 up, 0 down); PMID 19502791, 33158173, 14617751, 22593548
- SNAI2: ExTRI2, GEREDB (20 up, 5 down); PMID 19389392, 30727918, 34885061, 33311454, 28107418, 24894673, 34445544, 20509143 and 17 more
- IL4: ExTRI2, TRRUST, TFactS, CytReg, GEREDB, DoRothEA_A (45 up, 7 down); PMID 12516545, 20100814, 19915002, 8135784, 8524816, 15048722, 21989417, 8083467 and 31 more
- HAS1: ExTRI2 (11 up, 0 down); PMID 36719758, 16723203, 33841016, 16258173, 18400745, 17085450, 15905585
- FASLG: ExTRI2, TRRUST (87 up, 2 down); PMID 12655294, 16770006, 10671224, 14563113, 15160330, 30003828, 10508269, 20203265 and 61 more
- CCR5: ExTRI2, TRRUST, DoRothEA_A; PMID 12745546, 19469019, 9840284
- RARA: ExTRI2; PMID 25886043
- MIR125A: ExTRI2 (2 up, 0 down); PMID 30388623, 31593333
- PRSS8: ExTRI2; PMID 15610243
- BCAR1: ExTRI2; PMID 23287717
- GPIHBP1 (glycosylphosphatidylinositol anchored high density lipoprotein binding protein 1): ExTRI2; PMID 31002917
- PIK3CD: ExTRI2 (3 up, 0 down); PMID 34357463, 15501956, 36672142, 27182285
- SPINK1: ExTRI2; PMID 30333494
- HLA-C: ExTRI2; PMID 11312255, 1901405, 25889792, 18511806
- GAS7: ExTRI2 (2 up, 0 down); PMID 28895026
- IL17A: ExTRI2, TRRUST, CytReg (48 up, 5 down); PMID 21243522, 17161467, 29499168, 31068940, 22818182, 19641141, 20351038, 35183690 and 35 more
- CARD8 (caspase recruitment domain family member 8): ExTRI2, TRRUST; PMID 17878386
- HIF1A: ExTRI2, TRRUST, NTNU Curated, DoRothEA_A (121 up, 3 down); PMID 18498249, 17898080, 23185316, 18393939, 34229478, 19950212, 18432192, 19414801 and 95 more
- NAMPT: ExTRI2, TRRUST (10 up, 3 down); PMID 16701870, 21694775, 21664630, 24459190, 23670349, 22186408
- PPP3CA: ExTRI2 (4 up, 1 down); PMID 19950293, 22843790, 21711965, 30128877, 21055460, 15044484
- ICAM3: ExTRI2; PMID 16792588, 19410630
- RSAD2: ExTRI2 (2 up, 0 down); PMID 16982913, 23804715
- SLCO3A1: ExTRI2; PMID 34971708
- POU2AF1: ExTRI2 (3 up, 0 down); PMID 26361887, 23293002
- CCL2: ExTRI2, HTRI, TRRUST, TFactS, GOA, IntAct, CytReg, NTNU Curated, DoRothEA_A (532 up, 27 down); PMID 9388261, 18226221, 10530453, 12488502, 12647268, 16206198, 16764699, 17452470 and 520 more
- CR2: ExTRI2, HTRI, TRRUST, DoRothEA_A; PMID 12444129, 17140663, 17513763
- VCP: ExTRI2; PMID 26112410
- NOTCH1 (notch receptor 1): ExTRI2 (13 up, 2 down); PMID 24970818, 36593298, 28747631, 20814569, 37821650, 32489699, 23160004, 11279141 and 5 more
- ADAMTS7: ExTRI2 (3 up, 0 down); PMID 27516213, 23928557
- ST3GAL3: ExTRI2; PMID 21165949
- MIR140: ExTRI2; PMID 22273691, 37679986
- LGR6: ExTRI2; PMID 34503110
- ROCK1: ExTRI2; PMID 24357726, 31002128
- IGF2BP1: ExTRI2; PMID 37095705
- MIRLET7A1: ExTRI2; PMID 24240124
- IL9: ExTRI2, CytReg (26 up, 1 down); PMID 19387455, 22427656, 11254693, 11058167, 9497375, 28450306, 37196909, 10675275 and 10 more
- IKZF3: ExTRI2 (2 up, 0 down); PMID 17383641
- IFNB1: ExTRI2, TRRUST, TFactS, CytReg, DoRothEA_A (149 up, 27 down); PMID 10074115, 12077266, 17496231, 15955070, 16125763, 17079305, 22547704, 8035474 and 148 more
- WNK1: ExTRI2; PMID 35272484
- CCL1: ExTRI2 (6 up, 0 down); PMID 19302817, 8207245, 33808264, 36912612, 17900530, 9163346
- CD38: ExTRI2, TRRUST (14 up, 0 down); PMID 17322278, 18341691, 18441094, 31035088, 20736369, 35597525, 16571778, 22027397 and 8 more
- RELB: ExTRI2, TFactS (24 up, 2 down); PMID 20844054, 11753650, 27353028, 31510045, 20811049, 17369819, 28326081, 15035852 and 34 more
- PDLIM7: ExTRI2, NTNU Curated (8 up, 2 down); PMID 19279104, 25396119, 19019967, 31265948, 9160892
- MYB: ExTRI2 (10 up, 3 down); PMID 10602492, 7706314, 23237561, 11585920, 35060345, 9362453, 11486019, 17659053
- PLA2G7: ExTRI2 (2 up, 0 down); PMID 25836672, 26018800, 32949605
- VEGFA (vascular endothelial growth factor A): ExTRI2, TRRUST, DoRothEA_A (333 up, 27 down); PMID 15856023, 16684540, 17407600, 18056465, 15517885, 12160329, 17673602, 18184402 and 363 more
- GFRA1: ExTRI2 (2 up, 0 down); PMID 27754745, 19188437
- TMPRSS4 (transmembrane serine protease 4): ExTRI2; PMID 29750426
- APP: ExTRI2 (36 up, 6 down); PMID 9361293, 20201822, 19422822, 10777610, 21738321, 22654105, 33958632, 12675907 and 29 more
- PLCG1: ExTRI2; PMID 35367521
- MMP21: ExTRI2; PMID 37923722
- TIAM1: ExTRI2; PMID 29067109
- ANXA2: ExTRI2; PMID 31695759, 22069124
- MUC6: ExTRI2, TRRUST (2 up, 0 down); PMID 15979574
- IL1B (interleukin 1 beta): ExTRI2, HTRI, TRRUST, TFactS, SIGNOR, CytReg, NTNU Curated, DoRothEA_A (665 up, 52 down); PMID 15972680, 12686724, 14960579, 8021507, 8413223, 8679226, 9878621, 10080875 and 726 more
- SUCLG1: ExTRI2; PMID 15640523
- SLC13A2: ExTRI2; PMID 22465384
- CASP14: ExTRI2; PMID 18424262
- BAD (BCL2 associated agonist of cell death): TRRUST; PMID 20596645
- IFIT3 (interferon induced protein with tetratricopeptide repeats 3): ExTRI2 (3 up, 0 down); PMID 31681236, 23804715
- HNRNPR: ExTRI2; PMID 12147250
- YTHDF2: ExTRI2 (3 up, 0 down); PMID 37236197, 37478827, 35120571, 30875984
- HS3ST3B1: ExTRI2; PMID 26575945
- PML: ExTRI2 (2 up, 0 down); PMID 28515148
- CRYZ: ExTRI2 (2 up, 0 down); PMID 15548947
- ETV6: ExTRI2; PMID 35306921
- NR4A1 (nuclear receptor subfamily 4 group A member 1): ExTRI2, HTRI, TFactS, DoRothEA_A (3 up, 1 down); PMID 20018891, 31445702, 15024051, 15964844
- CCRL2: ExTRI2; PMID 22696441
- POU3F1: ExTRI2; PMID 12514737
- CASP5: ExTRI2; PMID 21191419
- GTF2I: ExTRI2; PMID 34036345
- NOS1: ExTRI2, TRRUST, GOA (12 up, 0 down); PMID 17081374, 23811396, 17250678, 17082483, 18508038, 33722737, 32823226, 29858554 and 2 more
- CARD10: ExTRI2; PMID 34190011, 24985472
- SLC7A5: ExTRI2 (7 up, 0 down); PMID 32867828, 17023546, 24038088, 36209111
- PRR13: ExTRI2; PMID 30478740
- CD34: ExTRI2; PMID 21076069
- NTSR1: ExTRI2; PMID 17947706
- CCN3: ExTRI2; PMID 31545412
- MAPK1: ExTRI2 (7 up, 2 down); PMID 30628717, 29758494, 22174449, 26935541, 19135439, 25337569, 23423712, 29789542 and 2 more
- RGCC: ExTRI2; PMID 26134570
- ITPR3: ExTRI2 (2 up, 2 down); PMID 30141207, 18032778
- STMN1 (stathmin 1): ExTRI2; PMID 34190011
- HBG1: ExTRI2; PMID 24314748
- MIR146B: ExTRI2; PMID 32833553
- CTNNB1: ExTRI2 (14 up, 9 down); PMID 25175023, 24712725, 21610149, 26996564, 20199390, 31487049, 28731277, 26060255 and 14 more
- ISG15: ExTRI2 (2 up, 0 down); PMID 31903170, 28018302, 11279141, 14976045, 25919455, 31534044
- CDC25B: ExTRI2; PMID 17452529
- MIR182 (microRNA 182): ExTRI2 (4 up, 0 down); PMID 25906011, 28122586
- DICER1: ExTRI2, GOA (2 up, 0 down); PMID 26435691, 34658787, 37278925, 33093650, 25823824
- FABP5: ExTRI2 (2 up, 0 down); PMID 37414211, 20424164, 25147052, 33837625
- IL21R: ExTRI2 (3 up, 0 down); PMID 25941940, 26158860
- ADORA2A: ExTRI2, TRRUST, TFactS (8 up, 1 down); PMID 17082635, 17869311, 24124453, 19477908, 33233484, 23328845, 16022683
- MB: ExTRI2; PMID 27404455
- LRRC59: ExTRI2; PMID 29351887
- ENTPD1: ExTRI2; PMID 26549640
- PACERR: ExTRI2; PMID 35136486, 31639408, 34658787, 33093650, 34410580
- USP46: ExTRI2; PMID 35150316
- TNFAIP2: ExTRI2; PMID 23975427
- VWF: ExTRI2, TRRUST; PMID 10848823, 27472040, 38203423, 29571895
- MIR99A: ExTRI2 (2 up, 0 down); PMID 27403035
- PRDM1: ExTRI2 (11 up, 5 down); PMID 33109608, 19433448, 19737919, 31276767, 19915049, 23054396, 28878266, 18554885 and 5 more
- CLU: ExTRI2; PMID 12221085, 16157419
- PIGR: ExTRI2, HTRI, TRRUST, TFactS, DoRothEA_A (14 up, 2 down); PMID 10803841, 14678201, 26239418, 21451502, 15265917, 20450283, 15972671, 17971154 and 2 more
- HOXA5: ExTRI2 (2 up, 0 down); PMID 30342159
- FGFR3: ExTRI2; PMID 33100272
- CD69: ExTRI2, TRRUST, DoRothEA_A (24 up, 1 down); PMID 10480634, 21990950, 23546309, 29663362, 23285252, 21777379, 9580241, 21177920 and 6 more
- MIR4286: ExTRI2; PMID 33113427
- CD200: ExTRI2 (4 up, 0 down); PMID 20833375, 26773707, 19386363
- CTCF: ExTRI2 (2 up, 1 down); PMID 24393203, 17583694, 23843455, 20110362, 21912613
- RPL6: ExTRI2 (4 up, 0 down); PMID 12031506
- APOB: ExTRI2; PMID 26059504
- NCF2: ExTRI2 (2 up, 0 down); PMID 18523147, 17537988, 26116564
- JUN: ExTRI2, GEREDB (8 up, 1 down); PMID 17310108, 10646503, 32670264, 24100343, 18307978, 22041583, 10395285, 9637410 and 4 more
- ITGB2: ExTRI2 (2 up, 0 down); PMID 9024987, 36210579
- NLRP3: ExTRI2 (120 up, 14 down); PMID 22569257, 33019975, 36133743, 22295065, 26968633, 36974722, 23880858, 32582954 and 126 more
- CUL5: ExTRI2; PMID 28983072
- TLR10: ExTRI2; PMID 35613551
- PPP1R1B: ExTRI2 (4 up, 0 down); PMID 27590997, 27789656
- USP7: ExTRI2; PMID 35150316
- MIR433: ExTRI2 (2 up, 0 down); PMID 27449086
- BRCA1: ExTRI2; PMID 27342972
- NTRK2: ExTRI2; PMID 23185507
- HSD11B1: ExTRI2 (6 up, 0 down); PMID 22294469, 23512810, 24086653, 24413279
- OR5B21: ExTRI2; PMID 34917897
- IL25 (interleukin 25): ExTRI2 (4 up, 0 down); PMID 34276219, 36674744, 28684329, 35005949
- TAB3: ExTRI2; PMID 37203408
- LCP2 (lymphocyte cytosolic protein 2): ExTRI2; PMID 10574981
- RIPK3: ExTRI2 (2 up, 0 down); PMID 34498705, 37449717, 34153072
- HTT: ExTRI2; PMID 22399227, 25938884, 35965414
- CD40LG: ExTRI2, HTRI, TRRUST, TFactS, DoRothEA_A (19 up, 0 down); PMID 11160303, 11529914, 21243522, 12738634, 17567982, 16099873, 23999542, 19258594 and 11 more
- WDR6 (WD repeat domain 6): ExTRI2; PMID 36947051
- CASP4: ExTRI2 (6 up, 0 down); PMID 25695505, 28587409
- IL15: ExTRI2, CytReg (3 up, 0 down); PMID 10906187, 17158609
- LAMC1: ExTRI2; PMID 34218518
- PAX6: ExTRI2; PMID 26243725
- FFAR2: ExTRI2; PMID 25298143
- RUNX2: ExTRI2 (4 up, 2 down); PMID 26816250, 26625143, 24024985, 29484117, 29618597
- FCAMR: ExTRI2; PMID 19682689
- IKZF1: ExTRI2; PMID 33149784, 27629065
- OLR1: ExTRI2, TRRUST (35 up, 3 down); PMID 15001526, 24615033, 25135647, 16484599, 30807932, 21544615, 15346645, 12829655 and 21 more
- BACE1: ExTRI2, TRRUST, GOA (47 up, 14 down); PMID 17385716, 21329555, 24874077, 29961672, 20211007, 30411846, 34951366, 32920833 and 33 more
- SLC5A5: ExTRI2 (6 up, 0 down); PMID 20667985, 26587909
- DKK1: ExTRI2; PMID 32468044, 28579529
- NCF1: ExTRI2 (6 up, 0 down); PMID 35244380, 18523147, 23527155, 17537988, 26116564, 26866925
- TRIM63: ExTRI2, NTNU Curated (16 up, 1 down); PMID 24064732, 21567392, 28930190, 17131360, 22538866, 35448536, 34816675, 23038752 and 11 more
- HSPB6: ExTRI2; PMID 32133213
- ICOS: ExTRI2; PMID 21768353, 20224552, 20520640
- FYN: ExTRI2; PMID 32998341
- CYP19A1 (cytochrome P450 family 19 subfamily A member 1): ExTRI2, TRRUST (10 up, 6 down); PMID 15459115, 18519709, 33776924, 23485457, 23880231, 17049843, 31992765, 21372033 and 2 more
- MAPK4: ExTRI2; PMID 25190507
- CDKN1A: ExTRI2, TRRUST, NTNU Curated, DoRothEA_A (52 up, 18 down); PMID 18269916, 18954936, 22305266, 23037503, 29622796, 11973611, 12963987, 21832251 and 65 more
- HDC (histidine decarboxylase): ExTRI2 (2 up, 0 down); PMID 19103154
- MMP1: ExTRI2, TRRUST (122 up, 7 down); PMID 16278291, 16385502, 11376631, 16210649, 12133815, 22529935, 23775082, 37484321 and 98 more
- BAK1: ExTRI2 (3 up, 0 down); PMID 17991745, 23140284
- PMP22: ExTRI2; PMID 32174796
- RAD51AP1: ExTRI2; PMID 37962862
- MSR1: ExTRI2 (4 up, 4 down); PMID 22436638, 28367625, 23939398, 35053345, 17173973
- TCF12: ExTRI2 (2 up, 0 down); PMID 23386606
- TCN2: ExTRI2; PMID 16545917
- VEGFD: ExTRI2, TRRUST, DoRothEA_A (4 up, 0 down); PMID 18941249, 18951870
- LGALS4: ExTRI2; PMID 8361766, 34846578
- B3GAT2: ExTRI2; PMID 15090468
- MAP3K8: ExTRI2; PMID 24488495, 35218437
- IL4R: ExTRI2; PMID 16337681
- FBXW7 (F-box and WD repeat domain containing 7): ExTRI2; PMID 28772241
- BMI1 (BMI1 proto-oncogene, polycomb ring finger): ExTRI2 (8 up, 0 down); PMID 17148591, 26370441, 24572994, 29917185, 25749383, 30606669, 30286469
- ALKBH5: ExTRI2; PMID 34631277
- SENP2: ExTRI2 (2 up, 0 down); PMID 21777808
- MIR30B: ExTRI2 (3 up, 0 down); PMID 30522932, 24178239, 20144951
- EZH2: ExTRI2 (4 up, 1 down); PMID 25255445, 30716533, 36263173, 36005299, 22593192, 26773042, 19657361
- BCL2A1: ExTRI2, HTRI, TRRUST, SIGNOR, DoRothEA_A (48 up, 4 down); PMID 15592513, 11880364, 19343319, 10733571, 17000776, 10049356, 10049353, 34572895 and 60 more
- CCL5: ExTRI2, TRRUST, TFactS, CytReg, NTNU Curated, DoRothEA_A (232 up, 6 down); PMID 11478739, 9120310, 11259372, 11389171, 11413310, 12122011, 19786024, 17510282 and 185 more
- GSTO1: ExTRI2; PMID 20435892
- CCL4L2: ExTRI2 (2 up, 0 down); PMID 19796012, 29806631
- GREM1: ExTRI2; PMID 30926814
- ITGAV: ExTRI2 (9 up, 0 down); PMID 22094875, 23047866, 30486830, 20558745, 22042369, 27769864
- ORM1: ExTRI2, TFactS (2 up, 0 down); PMID 25264156, 31930291
- ROBO4: ExTRI2; PMID 28381804
- LTBP2: ExTRI2; PMID 37382472
- NOTCH2: ExTRI2; PMID 23589286
- AKT2: ExTRI2, TRRUST (2 up, 2 down); PMID 20514445, 12048203, 27825087, 30980807
- CD47: ExTRI2 (5 up, 0 down); PMID 25902734, 36414917, 35314680, 18812189, 12411322, 34512146
- CPE: ExTRI2; PMID 25374060
- CD55: ExTRI2 (11 up, 1 down); PMID 37249005, 23152895, 36741376, 14511240, 11564806, 22293503, 18579524
- CXCL12: ExTRI2, TRRUST, CytReg (26 up, 3 down); PMID 17530707, 16166627, 29909021, 20923761, 23311761, 23042611, 25043127, 24929539 and 18 more
- PLA2G15: ExTRI2; PMID 31707382
- MARCKS: ExTRI2; PMID 11483670
- EIF4E: ExTRI2 (3 up, 0 down); PMID 26397141, 23467026, 14645512
- TRAF2: ExTRI2, TRRUST, SIGNOR, DoRothEA_A (14 up, 3 down); PMID 15041463, 15723831, 19392652, 9733516, 28977697, 24428989, 21524353, 25766329 and 17 more
- BTG2: ExTRI2, TRRUST, NTNU Curated (2 up, 0 down); PMID 17363596, 23876794
- KDR (kinase insert domain receptor): ExTRI2, NTNU Curated (22 up, 4 down); PMID 10864920, 16899768, 10864919, 28793782, 23155052, 37964635, 22367785, 16872509 and 11 more
- HSPB8: ExTRI2 (2 up, 0 down); PMID 18418217, 27075172, 22302993
- CEMIP: ExTRI2; PMID 25366117
- EGR3: ExTRI2 (4 up, 0 down); PMID 23485457, 33011290, 34038062
- NFATC4: ExTRI2; PMID 23518069
- TERF1: ExTRI2; PMID 25890711
- MIR33A: ExTRI2; PMID 29653102
- TRPV5: ExTRI2 (2 up, 0 down); PMID 30063124
- MAP4K4: ExTRI2; PMID 22242189
- TBK1: ExTRI2 (4 up, 0 down); PMID 19958770, 24368730, 34350600, 23396211
- BGN: ExTRI2, TRRUST (8 up, 0 down); PMID 15536164, 26550454, 35008869, 9224513, 35743123
- SH2D5: ExTRI2; PMID 30659097
- CLPP: ExTRI2; PMID 33428903
- GUSB: ExTRI2 (3 up, 0 down); PMID 29188532
- IFITM1: ExTRI2 (7 up, 0 down); PMID 31520792, 34022283, 20847954, 31910882
- FGL2: ExTRI2 (3 up, 0 down); PMID 23432784, 26482204, 35749999
- LIPE: ExTRI2, TRRUST (3 up, 0 down); PMID 17272828, 24219284
- SLC5A3: ExTRI2; PMID 10794675, 9820807
- SLC40A1: ExTRI2; PMID 20727382
- RAD51: ExTRI2; PMID 27342972
- MIR577: ExTRI2; PMID 30879950
- PLA2G10: ExTRI2; PMID 15157676
- MMP9: ExTRI2, TRRUST, TFactS, GEREDB, NTNU Curated, DoRothEA_A (93 up, 11 down); PMID 10359016, 12193473, 14600595, 15536164, 16014933, 16687076, 17121934, 17174275 and 129 more
- LIN28A: ExTRI2 (5 up, 0 down); PMID 24499937, 29254143, 26108226, 19878981, 25339690
- CSF3: ExTRI2, TFactS, CytReg (5 up, 1 down); PMID 7513199, 26114754, 8063696, 20519647, 22187158
- RAP1B: ExTRI2; PMID 31877303
- SCO2: ExTRI2; PMID 21968997
- TET3: ExTRI2; PMID 32894642
- SLTM: ExTRI2 (5 up, 0 down); PMID 33989707, 21464397, 25306394
- CCND3: ExTRI2; PMID 19728335, 15561889, 23300567
- UTS2R: ExTRI2; PMID 27600191
- ACTN2: ExTRI2; PMID 37337244
- PROM1: ExTRI2 (6 up, 0 down); PMID 24572994, 26154152, 36184801, 27208741, 33576874, 29620292
- FGF8: ExTRI2, TRRUST, DoRothEA_A (3 up, 0 down); PMID 16683270
- RPS6KA1: ExTRI2; PMID 21420233
- NANOG: ExTRI2 (3 up, 0 down); PMID 25348805, 23437124, 34755264, 20882529, 32329191, 30606669
- ACIN1: ExTRI2; PMID 19615784
- RNF115: ExTRI2; PMID 28122985
- TPO: ExTRI2 (2 up, 0 down); PMID 23064013
- MCL1 (MCL1 apoptosis regulator, BCL2 family member): ExTRI2, TRRUST, DoRothEA_A (32 up, 4 down); PMID 18223231, 18761050, 19303700, 30680482, 27401290, 20454508, 28687276, 29913235 and 37 more
- SYP: ExTRI2; PMID 21161674
- SNHG14: ExTRI2; PMID 33505213
- S100A7A: ExTRI2; PMID 36982421
- CD68: ExTRI2; PMID 37418784
- DEDD: ExTRI2; PMID 11346652
- C2CD4A (C2 calcium dependent domain containing 4A): ExTRI2; PMID 15527968
- NGB: ExTRI2 (5 up, 0 down); PMID 22239089, 30010125, 23190172
- TSC1: ExTRI2; PMID 35908648
- KCNIP3: ExTRI2 (2 up, 0 down); PMID 28952229
- EHD1: ExTRI2; PMID 29549343
- SLC1A3: ExTRI2 (9 up, 1 down); PMID 18381653, 28812276, 26269591, 30771902, 24206109
- GPX4: ExTRI2 (8 up, 0 down); PMID 16223606, 37765018, 37268653, 38188604, 38034017
- EPHB2: ExTRI2 (2 up, 0 down); PMID 24277482, 26492598, 24503541
- SLC48A1: ExTRI2; PMID 30003828
- MT2A: ExTRI2; PMID 19540330
- MMP14: ExTRI2, TRRUST, DoRothEA_A (23 up, 3 down); PMID 19303700, 21627988, 11112697, 26464124, 20197385, 35809175, 15750784, 4291706 and 12 more
- FCER2 (Fc epsilon receptor II): ExTRI2 (12 up, 1 down); PMID 15469741, 16326421, 12872985, 9796920, 17140663, 9366415, 17513763, 8977198 and 1 more
- SERPINA1: ExTRI2 (2 up, 0 down); PMID 7493948
- FGB: ExTRI2 (3 up, 0 down); PMID 15530472, 17189875, 25265579
- MIF: ExTRI2, TRRUST (23 up, 7 down); PMID 18710704, 19640536, 16210389, 23085580, 28941594, 16002723, 24970391, 15901641 and 10 more
- EHF: ExTRI2 (2 up, 0 down); PMID 35986089, 18475289
- FOXF2: ExTRI2; PMID 12221085
- OXTR: ExTRI2, TRRUST (4 up, 0 down); PMID 21734268
- PICSAR: ExTRI2; PMID 32364285
- DCST1: ExTRI2; PMID 34414241
- SYTL1: ExTRI2 (3 up, 0 down); PMID 12137562
- CXCL16: ExTRI2 (11 up, 0 down); PMID 29326688, 16410312, 17258089, 29800106, 22278019, 22396537, 30710793, 25345539 and 3 more
